Reaction: acetyl-CoA (MNXM1104266) + succinate (MNXM25) = succinyl-CoA (MNXM1104774) + acetate (MNXM26)
Mass and charge balanced.
Compounds:
- acetyl-CoA (MNXM1104266; chebi:57288), C23H34N7O17P3S, charge -4, SMILES CC(=O)SCCNC(=O)CCNC(=O)[C@H](O)C(C)(C)COP(=O)([O-])OP(=O)([O-])OC[C@H]1O[C@@H](N2C=NC3=C2N=CN=C3N)[C@H](O)[C@@H]1OP(=O)([O-])[O-]
- succinate (MNXM25; chebi:30031), C4H4O4, charge -2, SMILES O=C([O-])CCC(=O)[O-]
- succinyl-CoA (MNXM1104774; chebi:57292), C25H35N7O19P3S, charge -5, SMILES CC(C)(COP(=O)([O-])OP(=O)([O-])OC[C@H]1O[C@@H](N2C=NC3=C2N=CN=C3N)[C@H](O)[C@@H]1OP(=O)([O-])[O-])[C@@H](O)C(=O)NCCC(=O)NCCSC(=O)CCC(=O)[O-]
- acetate (MNXM26; chebi:30089), C2H3O2, charge -1, SMILES CC(=O)[O-]

The same reaction in each source database:
- BiGG: Acetate + Succinyl-CoA = Acetyl-CoA + Succinate
- BiGG: Acetyl-CoA + Succinate = Acetate + Succinyl-CoA
- KEGG: Succinyl-CoA + Acetate <=> Acetyl-CoA + Succinate
- MetaCyc: succinyl-CoA + acetate <=> succinate + acetyl-CoA
- Rhea: succinyl-CoA + acetate = succinate + acetyl-CoA
- SABIO-RK: Acetate + Succinyl-CoA = Acetyl-CoA + Succinate
- ModelSEED: Acetyl-CoA + Succinate = Acetate + Succinyl-CoA

Names: Acetatesuccinatecoatransferase; Succinyl-CoA:acetate CoA transferase; succinyl-CoA:acetate CoA-transferase; RXN-8807.c; RXN-8807.m
EC numbers: 2.8.3.18 (succinyl-CoA:acetate CoA-transferase)
Source identifiers: BiGG ASCTmr, BiGG SUCOAACTr, KEGG R10343, MetaCyc RXN-8807, Rhea 35711, SABIO-RK 14383, ModelSEED rxn25164, ModelSEED rxn25165
MetaNetX MNXR188880
